(3S)-3,4-dihydroxybutanoyl-CoA (cpd48134) in ModelSEED biochemistry

formula C25H38N7O19P3S, charge -4, mass 865.592; SMILES CC(C)(COP(=O)([O-])OP(=O)([O-])OC[C@H]1O[C@@H](n2cnc3c(N)ncnc32)[C@H](O)[C@@H]1OP(=O)([O-])[O-])[C@@H](O)C(=O)NCCC(=O)NCCSC(=O)C[C@@H](O)CO; InChIKey BVHGMPGZFKLLFH-WZZMXTMRSA-J

Synonyms: (3S)-3,4-dihydroxybutyryl-CoA

MetaCyc CPD-22849

Consumed in:
- NAD + (3S)-3,4-dihydroxybutanoyl-CoA <=> NADH + H+ + 4-hydroxy-3-oxobutanoyl-CoA (rxn57805)
- (3S)-3,4-dihydroxybutanoyl-CoA <=> H2O + OH-crotonyl-CoA (rxn60426)